Curated chemical-gene interactions, Comparative Toxicogenomics Database
Organism: Homo sapiens

The compound results in increased degradation of protein:
- TP53 (PMID 14634213)

Effects on cell and tissue processes:
- the compound results in decreased chloride transmembrane transport, in Nasopharynx, Cell Line, Tumor (PMID 21792908)
- the compound results in increased positive regulation of cell volume, in Nasopharynx, Cell Line, Tumor (PMID 21792908)

Compound: Cibacron Blue F 3GA (MeSH C012842)
